HrcA - Rhodobacterales
Rhodobacterales, RegPrecise 3

Biological process: Heat shock response
Effector: Heat shock
Regulator family: HrcA
Regulator type: Transcription factor
Regulation mode: repressor
Genomes: Silicibacter TM1040 (2 genes); Sulfitobacter sp. EE-36 (2 genes); Roseovarius nubinhibens ISM (2 genes); Oceanicaulis alexandrii HTCC2633 (2 genes); Hyphomonas neptunium ATCC 15444 (2 genes); Silicibacter pomeroyi DSS-3 (2 genes); Oceanicola batsensis HTCC2597 (2 genes); Rhodobacter sphaeroides 2.4.1 (2 genes); Jannaschia sp. CCS1 (2 genes); Loktanella vestfoldensis SKA53 (2 genes); Oceanicola granulosus HTCC2516 (2 genes); Roseobacter sp. MED193 (2 genes); Roseovarius sp. 217 (2 genes); Rhodobacterales bacterium HTCC2654 (2 genes); Paracoccus denitrificans PD1222 (1 genes)
Most common sites: TTAGCACTCGACTGAGGTGAGTGCTAA, TTAGCACTCGGCAGGGCTGAGTGCTAA, TTAGCACTCGGAGGGACTGAGTGCTAA, TTAGCAGCCAGGGCAGGAGAGTGCTAA, TTAGCAGTCGGCTCGGGCGAGTGCTAA, TTAGCACTCGTCAGACCTGAGTGCTAA

Regulated gene orthologs, most conserved first:
- groL (Heat shock protein 60 family chaperone GroEL): 15 of 15 genomes (TM1040_0597, EE36_03883, ISM_05755, OA2633_05927, HNE_1962, SPO0887, OB2597_07480, RSP_2311, Jann_3358, SKA53_08666, OG2516_17146, MED193_20214, ROS217_12506, RB2654_08117, Pden_3654)
- groS (Heat shock protein 60 family co-chaperone GroES): 14 of 15 genomes (TM1040_0596, EE36_03888, ISM_05760, OA2633_05922, HNE_1961, SPO0886, OB2597_07485, RSP_2310, Jann_3359, SKA53_08661, OG2516_17151, MED193_20209, ROS217_12501, RB2654_08122)
